1',3'-bis-[1,2-di-(9Z,12Z-octadecadienoyl)-sn-glycero-3-phospho]-glycerol + H2O = 1'-[1,2-di-(9Z,12Z-octadecadienoyl)-sn-glycero-3-phospho]-3'-[1-(9Z,12Z-octadecadienoyl)-sn-glycero-3-phospho]-glycerol + (9Z,12Z)-octadecadienoate + H(+)
Rhea reaction RHEA:52812

Left side:
- 1',3'-bis-[1,2-di-(9Z,12Z-octadecadienoyl)-sn-glycero-3-phospho]-glycerol [tetralinoleoyl cardiolipin(2−)]: CHEBI:83581; formula C81H140O17P2, charge -2; SMILES CCCCC/C=C\C/C=C\CCCCCCCC(=O)OC[C@H](COP(=O)([O-])OCC(O)COP(=O)([O-])OC[C@@H](COC(=O)CCCCCCC/C=C\C/C=C\CCCCC)OC(=O)CCCCCCC/C=C\C/C=C\CCCCC)OC(=O)CCCCCCC/C=C\C/C=C\CCCCC
- H2O [water]: CHEBI:15377; formula H2O, charge 0; SMILES O
Right side:
- 1'-[1,2-di-(9Z,12Z-octadecadienoyl)-sn-glycero-3-phospho]-3'-[1-(9Z,12Z-octadecadienoyl)-sn-glycero-3-phospho]-glycerol [trilinoleoyl 2-monolysocardiolipin(2−)]: CHEBI:83580; formula C63H110O16P2, charge -2; SMILES CCCCC/C=C\C/C=C\CCCCCCCC(=O)OC[C@@H](O)COP(=O)([O-])OCC(O)COP(=O)([O-])OC[C@@H](COC(=O)CCCCCCC/C=C\C/C=C\CCCCC)OC(=O)CCCCCCC/C=C\C/C=C\CCCCC
- (9Z,12Z)-octadecadienoate [linoleate]: CHEBI:30245; formula C18H31O2, charge -1; SMILES CCCCC/C=C\C/C=C\CCCCCCCC(=O)[O-]
- H(+) [hydron]: CHEBI:15378; formula H, charge 1; SMILES [H+]
Reaction SMILES (left to right): CCCCC/C=C\C/C=C\CCCCCCCC(=O)OC[C@H](COP(=O)([O-])OCC(O)COP(=O)([O-])OC[C@@H](COC(=O)CCCCCCC/C=C\C/C=C\CCCCC)OC(=O)CCCCCCC/C=C\C/C=C\CCCCC)OC(=O)CCCCCCC/C=C\C/C=C\CCCCC.[H]O[H]>>CCCCC/C=C\C/C=C\CCCCCCCC(=O)OC[C@@H](O)COP(=O)([O-])OCC(O)COP(=O)([O-])OC[C@@H](COC(=O)CCCCCCC/C=C\C/C=C\CCCCC)OC(=O)CCCCCCC/C=C\C/C=C\CCCCC.CCCCC/C=C\C/C=C\CCCCCCCC(=O)[O-].[H+]
Status: approved, chemically balanced.
Specific form of: a cardiolipin + H2O = 1'-[1,2-diacyl-sn-glycero-3-phospho],3'-[1-acyl-sn-glycero-3-phospho]-glycerol + a fatty acid + H(+) (RHEA:32935)

Enzymes curated in Swiss-Prot (8 proteins, 5 organisms):
- Homo sapiens (Human): PLA2G6, 85/88 kDa calcium-independent phospholipase A2 (O60733; physiological direction right-to-left; by similarity); PNPLA8, Calcium-independent phospholipase A2-gamma (Q9NP80; physiological direction left-to-right; experimental; PMID:28442572)
- Mus musculus (Mouse): Pla2g6, 85/88 kDa calcium-independent phospholipase A2 (P97819; physiological direction right-to-left; experimental; PMID:24648512); Pnpla8, Calcium-independent phospholipase A2-gamma (Q8K1N1; physiological direction left-to-right; experimental; PMID:28442572)
- Rattus norvegicus (Rat): Pnpla8, Calcium-independent phospholipase A2-gamma (D3ZRC4; physiological direction left-to-right; by similarity); Pla2g6, 85/88 kDa calcium-independent phospholipase A2 (P97570; physiological direction right-to-left; experimental; PMID:24648512)
- Cricetulus griseus (Chinese hamster) (Cricetulus barabensis griseus): PLA2G6, 85/88 kDa calcium-independent phospholipase A2 (A0A3L7I2I8; physiological direction right-to-left; by similarity)
- Oryctolagus cuniculus (Rabbit): PNPLA8, Calcium-independent phospholipase A2-gamma (Q5XTS1; physiological direction left-to-right; by similarity)

Literature: PMID:24648512, PMID:28442572
